Organism: Homo sapiens
Source: TRRUST v2
Content: regulatory links found by sentence-based text mining and checked by hand

Targets, direction not stated (1):
- ASCL1 (achaete-scute family bHLH transcription factor 1): PMID 25124043

Transcription factor: HNRNPR (heterogeneous nuclear ribonucleoprotein R)
